ALA-tRNAs (cpd22249) in ModelSEED biochemistry

formula C28H35N11O21P3R, charge -2; SMILES *OP(=O)(O)OC[C@H]1O[C@@H](n2ccc(N)nc2=O)[C@H](O)[C@@H]1OP(=O)([O-])OC[C@H]1O[C@@H](n2ccc(N)nc2=O)[C@H](O)[C@@H]1OP(=O)([O-])OC[C@H]1O[C@@H](n2cnc3c(N)ncnc32)[C@H](O)[C@@H]1O

Synonyms: Elongation-tRNAMet; Initiation-tRNAmet; TRNA(ALA); a tRNA(Sec); a tRNAAla; a tRNAMet; a tRNA[Ser]Sec; a tRNAsec

MetaCyc ALA-tRNAs, Elongation-tRNAMet, Initiation-tRNAmet

Formed in:
- UDPMurAc(oyl-L-Ala-D-gamma-Glu-L-Lys-D-Ala-D-Ala) + Charged-ALA-tRNAs <=> UDP-N-acetylmuramoyl-L-alanyl-D-glutamyl-N6-(L-alanyl)-L-lysyl-D- alanyl-D-alanine + ALA-tRNAs (rxn17489, EC 2.3.2.10)
- H+ + Charged-ALA-tRNAs + L-1-PHOSPHATIDYL-GLYCEROL <=> 3-O-L-Alanyl-1-O-phosphatidylglycerol + ALA-tRNAs (rxn19084, EC 2.3.2.11)
- N-acetylmuramoyl-L-alanyl-D-isoglutaminyl-N6-(L-alanyl)-L-lysyl-D-alanyl-D-alanine-diphosphoundecaprenyl-N-acetylglucosamine + Charged-ALA-tRNAs <=> ALA-tRNAs + UDP-N-acetylmuramoyl-L-alanyl-D-isglutaminyl-N6-(L-alanyl-L-alanyl)-L-lysyl-D-alanyl-D-alanine (rxn21623, EC 2.3.2.-)
- GlcNAc-(1->4)-MurNAc(oyl-L-Ala-gamma-D-iGln-L-Lys-D-Ala-D-Ala)-diphosphoundecaprenol + Charged-ALA-tRNAs <=> ALA-tRNAs + N-acetylmuramoyl-L-alanyl-D-isoglutaminyl-N6-(L-alanyl)-L-lysyl-D-alanyl-D-alanine-diphosphoundecaprenyl-N-acetylglucosamine (rxn21625, EC 2.3.2.16)
- H2O + Charged-GLY-tRNAs <=> Glycine + ALA-tRNAs (rxn44852)
Consumed in:
- ATP + L-Alanine + ALA-tRNAs <=> PPi + AMP + H+ + Charged-ALA-tRNAs (rxn19082, EC 6.1.1.7)
- ATP + L-Methionine + ALA-tRNAs <=> PPi + AMP + H+ + L-methionyl-tRNAfmet (rxn41178, EC 6.1.1.10)
- ATP + L-Methionine + ALA-tRNAs <=> PPi + AMP + H+ + Charged-MET-tRNAs (rxn43522)
- ATP + L-Serine + ALA-tRNAs <=> PPi + AMP + 2 H+ + L-seryl-SEC-tRNAs (rxn44449)
- ATP + L-Alanine + ALA-tRNAs <=> PPi + AMP (rxn48506, EC 6.1.1.7)